Gamma-glutamyltransferase 7 (gene GGT7, UniProt Q9UJ14, HMDBP00731, locus 20q11.22); also called GGT 7, Gamma-glutamyltransferase 7 heavy chain, Gamma-glutamyltransferase 7 light chain, Gamma-glutamyltransferase-like 3, Gamma-glutamyltransferase-like 5, Gamma-glutamyltranspeptidase 7, Glutathione hydrolase 7

Organism: Homo sapiens
Type: enzyme
EC: 3.4.19.13, 2.3.2.2
Location: Membrane; Single-pass type II membrane protein
General function: Involved in gamma-glutamyltransferase activity
Specific function: Cleaves glutathione conjugates (By similarity).
Domains: G_glu_transpept (PF01019)

Reactions:
A (5-L-glutamyl)-peptide + an amino acid = a peptide + a 5-L-glutamyl amino acid (experimental data)
reaction R00494 (experimental data)
Glutathione + L-Amino acid = Cysteinylglycine + (5-L-Glutamyl)-L-amino acid (experimental data; R01262)
(5-L-Glutamyl)-peptide + Taurine = Peptide + 5-L-Glutamyl-taurine (experimental data; R01687)
Leukotriene C4 + Amino acid = Leukotriene D4 + 5-L-Glutamyl amino acid (experimental data; R03867)
R-S-Glutathione + Water = R-S-Cysteinylglycine + Glutamic acid (experimental data; R03916)
reaction R03970 (experimental data)
reaction R03971 (experimental data)
(5-L-Glutamyl)-peptide + Se-Methylselenocysteine = Peptide + Gamma-Glutamyl-Se-methylselenocysteine (experimental data; R04935)

Pathways:
Arachidonic acid metabolism (map00590); Cyanoamino acid metabolism (map00460); Glutathione metabolism (map00480); Taurine and hypotaurine metabolism (map00430)

Associated metabolites:
Leukotriene F4 (PMID 3001504); Glutathione; Water; Cysteinylglycine; L-Glutamic acid; Taurine; 5-L-Glutamyl-taurine; Leukotriene C4; Leukotriene D4; L-3-Cyanoalanine; gamma-Glutamyl-beta-cyanoalanine; Beta-Aminopropionitrile; gamma-Glutamyl-beta-aminopropiononitrile; Se-Methylselenocysteine; Gamma-Glutamyl-Se-methylselenocysteine

Gene Ontology:
Biological process: glutathione metabolic process; glutathione biosynthetic process; leukotriene biosynthetic process
Cellular component: integral to membrane; anchored to external side of plasma membrane
Function: catalytic activity; transferase activity, transferring acyl groups; transferase activity, transferring amino-acyl groups; gamma-glutamyltransferase activity; transferase activity
Molecular function: hydrolase activity; gamma-glutamyltransferase activity

References:
PMID 14702039, PMID 19413330, PMID 11780052, PMID 12693554, PMID 12270127, PMID 18357469